Reaction: CTP + Fructose <-> CDP + Fructose 6-phosphate (SABIO-RK)
MetaNetX Reaction: MNXR130116

Solanum tuberosum: fructokinase (EC 2.7.1.4).
  Fructose + CTP => CDP + Fructose 6-phosphate; rate law Michaelis-Menten; pH 8.5, 25 °C; Vmax/Km(CTP) 0.4267 katal M^-1 g^-1, Vmax 6.667e-05 katal g^-1, Km(CTP) 0.000156 M, concentration(Fructose) 0.002 M
  CTP + Fructose => Fructose 6-phosphate + CDP; rate law Michaelis-Menten; pH 8.5, 25 °C; Vmax 7.667e-05 katal g^-1, Km(CTP) 0.000268 M, concentration(Fructose) 0.002 M, Vmax/Km(CTP) 0.2867 katal M^-1 g^-1
  CTP + Fructose => CDP + Fructose 6-phosphate; rate law Michaelis-Menten; pH 8.5, 25 °C; Km(CTP) 0.000158 M, Vmax/Km(CTP) 0.095 katal M^-1 g^-1, concentration(Fructose) 0.002 M, Vmax 1.5e-05 katal g^-1